EC 1.2.1.105: 2-oxoglutarate dehydrogenase system (BRENDA) (part 2 of 6)

Natural substrates and products:
- 2-oxoglutarate-supported mitochondrial respiration state 3; Rattus norvegicus [Jiang 2002]
- KGDHC contributes to neuronal reactive oxygen species increase in situ; Rattus norvegicus [Zuendorf 2009]
- enzyme activity is reduced in patients with Parkinson's disease due to elevated levels of monoamine oxidase B, physiological effects and regulation, overview; Homo sapiens [Kumar 2003]
- loss of enzyme activity contributes to the major loss of cerebral energy metabolism leading to a number of neurodegenerative disorders and Alzheimer's disease, myeloperoxidase activity is involved; Homo sapiens [Jeitner 2005]
- reduced enzyme activity in vivo does not lead to the Ca2+ abnormalities observed in patients suffering brain disorders and abnormal mitochondrial function, or Alzheimer's disease, but the release of cytochrome c together with reduced enzyme activity activates other pathways including cell death cascades, enzyme inhibition alters Ca2+ homeostasis and increases cytosolic accumulation of cytochrome c; Homo sapiens [Huang 2003]
- substrate channeling in the 2-oxo acid dehydrogenase multienzyme complex, mechanism, overview; Escherichia coli, Geobacillus stearothermophilus, Pseudomonas putida, Azotobacter vinelandii [Perham 2002]
- the KGDH enzyme has also a function as a poly(ADP-ribose) polymerase-like enzyme, which may play a role in regulating intramitochondrial NAD+ and poly(ADP-ribose) homeostasis; Rattus norvegicus [Pankotai 2009]
- the enzyme is targeted for ubiquitination-dependent degradation in mitochondria by binding of Siah2, the RING finger ubiquitin-protein isopeptide ligase 2, encoded by gene siah2; Homo sapiens [Habelhah 2004]
- 2-oxoglutarate + [dihydrolipoyllysine-residue succinyltransferase] lipoyllysine => [dihydrolipoyllysine-residue succinyltransferase] S-succinyldihydrolipoyllysine + CO2; Escherichia coli, Geobacillus stearothermophilus, Pseudomonas putida, Azotobacter vinelandii, Homo sapiens, Bos taurus, Sus scrofa [Perham 2002, Kumar 2003, Strumilo 2002, Jeitner 2005]
- 2-oxoglutarate + [dihydrolipoyllysine-residue succinyltransferase] lipoyllysine => [dihydrolipoyllysine-residue succinyltransferase] S-succinyldihydrolipoyllysine + CO2 (enzyme E2 is a component of the 2-oxoglutarate dehydrogenase multienzyme complex, rate-limiting enzyme in mitochondrial Krebs cycle); Homo sapiens [Habelhah 2004]
- 2-oxoglutarate + [dihydrolipoyllysine-residue succinyltransferase] lipoyllysine => [dihydrolipoyllysine-residue succinyltransferase] S-succinyldihydrolipoyllysine + CO2 (key step, probably rate-limiting, in the tricarboxylic acid cycle, physiologic function and regulation); Homo sapiens [Huang 2003]
- 2-oxoglutarate + CoA + NAD+ -> succinyl-CoA + CO2 + NADH; Escherichia coli, Rattus norvegicus, Homo sapiens [Shim 2011, Tsepkova 2017, Lu 2019]
- 2-oxoglutarate + lipoamide -> S-succinyldihydrolipoamide + CO2; Saccharomyces cerevisiae [Gibson 2000, Sheu 1999]
- 2-oxoglutarate + lipoamide -> S-succinyldihydrolipoamide + CO2 (catalyzes a rate limiting step of the TCA cycle); Rattus norvegicus [McNaught 1995]
- 2-oxoglutarate + lipoamide -> S-succinyldihydrolipoamide + CO2 (enzyme of the TCA cycle); Sus scrofa [Yeaman 1986]
- 2-oxoglutarate + lipoamide -> S-succinyldihydrolipoamide + CO2 (reductions in enzyme activity occurs in a number of neurodegenerative disorders including Alzheimers disease. The reduction in 2-oxoglutarate dehydrogenase complex activity can be linked to several aspects of brain dysfunction and neuropathology in a number of neurodegenerative diseases); Homo sapiens [Gibson 2000]
- 2-oxoglutarate + lipoamide -> S-succinyldihydrolipoamide + CO2 (the 2-oxoglutarate dehydrogenase complex catalyzes a critical step in the Krebs tricarboxylic acid cycle, which is also a step in the metabolism of the potentially excitotoxic neurotransmitter glutamate. Deficiencies of the 2-oxoglutarate dehydrogenase complex are likely to impair energy metabolism and therfore brain function, and lead to manifestations of brain disease. Neurons that are enriched in the 2-oxoglutarate dehydrogenase complex may be selectively vulnerable in Alzheimers disease. Variations in 2-oxoglutarate dehydrogenase complex that are not deleterious during reproductive life become deleterious with aging, perhaps by predisposing this mitochondrial metabolon to oxidative damage); Homo sapiens [Sheu 1999]
- 2-oxoglutarate + lipoamide; comment, then products: addition of glutamate stimulates the synthesis of the 2-oxoglutarate dehydrogenase complex S-succinyldihydrolipoamide + CO2; [Brevibacterium] flavum [Shiio 1980]

Substrates and products:
- KGDHC is an important component of the tricarboxylic acid cycle; Mus musculus [Santos 2006]
- enzyme complex is also active with 2-oxoadipate; Sus scrofa, Azotobacter vinelandii [Majamaa 1985, Hirashima 1967, Bunik 2000]
- the enzyme complex also catalyzes CoASH-dependent oxidation of 2-oxo-4-hydroxyglutarate to malate; Escherichia coli, Sus scrofa [Gupta 1979]
- 2-oxoadipate + [dihydrolipoyllysine-residue succinyltransferase] lipoyllysine -> [dihydrolipoyllysine-residue succinyltransferase] S-glutaryldihydrolipoyllysine + CO2; Homo sapiens [Nemeria 2017, Nemeria 2018b]
- 2-oxoadipate + CoA + NAD+ -> glutaryl-CoA + CO2 + NADH; Homo sapiens [Nemeria 2018a, Nemeria 2017]
- 2-oxoglutarate + [dihydrolipoyllysine-residue succinyltransferase] lipoyllysine -> [dihydrolipoyllysine-residue succinyltransferase] S-succinyldihydrolipoyllysine + CO2; Bos taurus, Sus scrofa, Columba livia, Bison bison, Rattus norvegicus, Homo sapiens, Geobacillus stearothermophilus, Solanum tuberosum [Bunik 2005, Strumilo 2005, Bunik 2006, Gibson 2005, Tretter 2005, Applegate 2008, Shi 2008, Bunik 2008, Shi 2009, Zuendorf 2009, Araujo 2008, Nemeria 2017, Nemeria 2018b]
- 2-oxoglutarate + [dihydrolipoyllysine-residue succinyltransferase] lipoyllysine -> [dihydrolipoyllysine-residue succinyltransferase] S-succinyldihydrolipoyllysine + CO2 (reaction significant for energy production, neurotransmitter metabolism, and metabolic interaction between mitochondria and cytoplasm); Escherichia coli [Gibson 2005]
- 2-oxoglutarate + [dihydrolipoyllysine-residue succinyltransferase] lipoyllysine => [dihydrolipoyllysine-residue succinyltransferase] S-succinyldihydrolipoyllysine + CO2; Homo sapiens, Rattus norvegicus [Huang 2003, Jiang 2002, Habelhah 2004]
- 2-oxoglutarate + [dihydrolipoyllysine-residue succinyltransferase] lipoyllysine => [dihydrolipoyllysine-residue succinyltransferase] S-succinyldihydrolipoyllysine + CO2 (the enzyme contains a covalently attached lipoyl group, which is reductively acylated by enzyme complex component E1, EC 1.2.4.1, the enzyme component E2 catalyzes the subsequent acyl transfer to CoA); Geobacillus stearothermophilus, Pseudomonas putida, Azotobacter vinelandii [Perham 2002]
- 2-oxoglutarate + [dihydrolipoyllysine-residue succinyltransferase] lipoyllysine => [dihydrolipoyllysine-residue succinyltransferase] S-succinyldihydrolipoyllysine + CO2 (the enzyme contains a covalently attached lipoyl group, which is reductively acylated by enzyme component E1, the enzyme component E2 catalyzes the subsequent acyl transfer to CoA); Escherichia coli [Perham 2002]
- 2-oxoglutarate + CoA + 3-acetylpyridine adenine dinucleotide -> succinyl-CoA + CO2 + reduced 3-acetylpyridine adenine dinucleotide (3-acetylpyridine adenine dinucleotide is used instead of NAD+ to avoid concomitant oxidase activity that would degrade NADH produced by the ODH reaction); Corynebacterium glutamicum, Corynebacterium glutamicum ATCC 13869 [Hasegawa 2008]
- 2-oxoglutarate + CoA + NAD+ -> succinyl-CoA + CO2 + NADH; Sus scrofa, Homo sapiens, Neurospora crassa [Armstrong 2014, Nemeria 2018a, Mareck 1986, Pawelczyk 1992, Nemeria 2017, Strumilo 2015]
- 2-oxoglutarate + CoA + NAD+ -> succinyl-CoA + CO2 + NADH + H+; Urocitellus richardsonii [Green 2020]
- 2-oxoglutarate + lipoamide -> S-succinyldihydrolipoamide + CO2; Sus scrofa, Escherichia coli, Bos taurus, Dictyostelium discoideum, Neurospora crassa, Rattus norvegicus, Zea mays, Glycine max, Aspergillus niger, [Brevibacterium] flavum, Komagataeibacter xylinus, Acinetobacter lwoffii, Saccharomyces cerevisiae, Acinetobacter sp., Acinetobacter sp. 4B, Homo sapiens, Solanum tuberosum, Pigeon, Azotobacter vinelandii [Yeaman 1986, Reed 1970, Rutter 1989, Heckert 1989, Bessam 1989, Reed 1969, Sanadi 1969, Murphy 1988, Iwata 1988, Cho 1988, Majamaa 1985, Meixner-Monori 1985, Lawlis 1981, Shiio 1980, De Kok 1980, Gupta 1980, Gupta 1979, Waskiewicz 1984, McMinn 1977, Kornfeld 1977, Parker 1973, Hirashima 1967, Kanzaki 1969, Tanaka 1972, Pettit 1973]
- 2-oxoglutarate + lipoamide -> S-succinyldihydrolipoamide + CO2; further papers [Hirabayashi 1972, Weitzman 1972, Hirabayashi 1971, Brown 2000, Shen 2000, Xin 2000, McNaught 1995, Faff-Michalak 1993, Gibson 2000, Aevarsson 2000, Biryukov 1996, Bunik 2000]
- 2-oxoglutarate + lipoamide => S-succinyldihydrolipoamide + CO2 (reaction is physiologically irreversible, due to the volatility of CO2); Homo sapiens [Sheu 1999]
- 2-oxoglutarate + lipoamide addition of glutamate stimulates the synthesis of the 2-oxoglutarate dehydrogenase complex; products: S-succinyldihydrolipoamide + CO2; [Brevibacterium] flavum [Shiio 1980]
- 2-oxovalerate + CoA + NAD+ -> ? + CO2 + NADH (unnatural substrate, very poor substrate of wild-type); Escherichia coli [Shim 2011]

Cofactors:
- 2-oxoglutarate dehydrogenase complex contains FAD; Sus scrofa [Hirashima 1967]
- 2-oxoglutarate dehydrogenase complex contains protein-bound lipoic acid; Sus scrofa [Hirashima 1967]
- EC 1.8.1.4, dihydrolipoyl dehydrogenase component of the 2-oxoglutarate dehydrogenase complex is a flavin protein; Homo sapiens [Gibson 2000]
- EC 2.3.1.61, dihydrolipoamide succinyltransferase component of the 2-oxoglutarate dehydrogenase enzyme complex contains a lipoate moiety that is covalently bound to Lys110 through an epsilon-amide linkage. The thiamine diphosphate reaction adduct then reductively acylates the lipoyl moiety of EC 2.3.1.61; Homo sapiens [Gibson 2000]
- lipoyl moiety, LipS2, is bound in amide linkage to the epsilon amino group of a lysine residue; Escherichia coli [Reed 1969]
- the complex contains 12 lipoyl groups; Komagataeibacter xylinus [De Kok 1980]
- the complex contains 12.1 mol FAD per mol of enzyme complex; Komagataeibacter xylinus [De Kok 1980]
- 3-acetylpyridine adenine dinucleotide (3-acetylpyridine adenine dinucleotide can be used instead of NAD+ to avoid concomitant oxidase activity that would degrade NADH produced by the ODH reaction); Corynebacterium glutamicum [Hasegawa 2008]
- CoA; Sus scrofa, Homo sapiens [Armstrong 2014]
- lipoic acid (increases KGDHC activity in aged rates); Rattus norvegicus [Gibson 2005]
- lipoic acid (leads to a stabilization of cognitive functions in Alzheimer's disease patients); Homo sapiens [Gibson 2005]
- NAD+; Escherichia coli, Geobacillus stearothermophilus, Pseudomonas putida, Azotobacter vinelandii, Homo sapiens, Rattus norvegicus, Bos taurus, Sus scrofa, Corynebacterium glutamicum, Solanum tuberosum [Perham 2002, Huang 2003, Jiang 2002, Kumar 2003, Habelhah 2004, Strumilo 2002, Jeitner 2005, Hasegawa 2008, Shi 2009, Zuendorf 2009, Araujo 2008, Armstrong 2014]
- thiamine diphosphate; Saccharomyces cerevisiae, Homo sapiens, Sus scrofa, Rattus norvegicus, Geobacillus stearothermophilus, Solanum tuberosum, Mus musculus [Gibson 2000, Sheu 1999, Habelhah 2004, Jeitner 2005, Gibson 2005, Applegate 2008, Bunik 2008, Zuendorf 2009, Araujo 2008, Gibson 2015, Armstrong 2014]
- thiamine diphosphate (2-oxoglotarate dehydrogenase component of the 2-oxoglutarate dehydrogenase complex is dependent on thiamine diphosphate. Thiamine diphosphate attacks the alpha-carbon of 2-oxoglutarate and decarboxylates the substrate. The thiamine diphosphate reaction adduct then reductively acylates the lipoyl moiety of EC 2.3.1.61); Homo sapiens [Gibson 2000]
- thiamine diphosphate (2-oxoglutarate dehydrogenase complex contains thiamine diphosphate); Sus scrofa [Hirashima 1967]
- thiamine diphosphate (Km: 0.3 mM); Aspergillus niger [Meixner-Monori 1985]
- thiamine diphosphate (activates the 2-oxoglutarate dehydrogenase complex activity, involved in conformational changes); Bos taurus [Strumilo 2002]
- thiamine diphosphate (covalently bound to the enzyme); Sus scrofa [Yeaman 1986]
- thiamine diphosphate (formation of a precatalytic complex SE between the substrate and the 2-oxoglutarate dehydrogenase component before the catalytic complex ES, in which the substrate is added to the thiamin diphosphate cofactor); Azotobacter vinelandii [Bunik 2000]
- thiamine diphosphate (required , 2-oxoglutarate dehydrogenase complex); Neurospora crassa, Aspergillus niger, Komagataeibacter xylinus, Saccharomyces cerevisiae [Bessam 1989, Meixner-Monori 1985, Kornfeld 1977, Hirabayashi 1971]
- thiamine diphosphate (required, 2-oxoglutarate dehydrogenase component); Homo sapiens [Gibson 2000]
- thiamine diphosphate (thiamine deficiency results in decreased enzyme complex activity and selective neuronal loss); Homo sapiens [Jeitner 2005]
- thiamine diphosphate (thiamine diphosphate is tightly but not covalently bound to the 2-oxoglutarate dehydrogenase component); Homo sapiens [Sheu 1999]
- thiamine diphosphate required , 2-oxoglutarate dehydrogenase complex; [Brevibacterium] flavum [Shiio 1980]

Metals and ions:
- Ca2+ is no activator; Escherichia coli, Solanum tuberosum [Strumilo 2005]
- the enzyme shows an optimum activity at 0.1 M ionic strength. Increase in ionic strength from 0.1 M to 0.2 M results in a decrease of S0.5 for 2-oxoglutarate, and in an increase of S0.5 for NAD. Changes in ionic strength over the range of 0.05-0.2 M have little, if any, effect on S0.5 for CoA; Sus scrofa [Pawelczyk 1992]
- ADP (activates through allosteric binding); Bos taurus [Gibson 2005]
- Ca2+; Homo sapiens, Rattus norvegicus, Sus scrofa, Bos taurus [Jeitner 2005, Strumilo 2005, Armstrong 2014]
- Ca2+ (0.01 mM, decreases the concentration of 2-oxoglutarate required for half-maximal activity, inhibition at higher concentrations); Homo sapiens [Gibson 2000]
- Ca2+ (3.5 mol of Ca2+-binding sites per mol of 2-oxoglutarate dehydrogenase complex); Sus scrofa [Rutter 1989]
- Ca2+ (Ca2+ and Mg2+ together synergistically reduce the Km-value for 2-oxoglutarate by over 10fold); Homo sapiens [Sheu 1999]
- Ca2+ (K0.5 value in absence of NADH is 0.00013 mM, in presence of NADH is 0.00781 mM. Component E1 has two potential Ca2+ -binding sites, site 1 (D114ADLD) and site 2 (E139SDLD). A mutated form of E1, D114A, shows a 6-fold decrease in sensitivity for Ca2+ ,whereas variantx02site1 (sequence of site 1 is replaced by A114AALA) exhibits an almost complete loss of Ca2+ activation. A variant in site2 (sequence is replaced with A139SALA) shows no measurable change in Ca2+ sensitivity); Homo sapiens [Armstrong 2014]
- Ca2+ (activates); Sus scrofa, Rattus norvegicus [Yeaman 1986, Murphy 1988, Hirashima 1967]
- Ca2+ (activates the 2-oxoglutarate dehydrogenase complex activity); Bos taurus [Strumilo 2002]
- Ca2+ (dependent on); Sus scrofa [Gibson 2005]
- Ca2+ (dependent on, activates through allosteric binding); Bos taurus [Gibson 2005]
- Ca2+ (diminishes the Km value of the 2-oxoglutarate dehydrogenase complex for 2-oxoglutarate in the physiological range, maximal activation, 35%, with 0.004 mM Ca2+); Neurospora crassa [Bessam 1989]
- Mg2+; Homo sapiens [Kumar 2003, Habelhah 2004, Jeitner 2005]
- Mg2+ (activates 2-oxoglutarate dehydrogenase complex); Sus scrofa [Hirashima 1967]
- Mg2+ (maximal activation, 75%, with 5 mM); Neurospora crassa [Bessam 1989]
- Mg2+ (required, 2-oxoglutarate dehydrogenase complex); Komagataeibacter xylinus, Saccharomyces cerevisiae [Kornfeld 1977, Hirabayashi 1971]
- Mg2+ required, 2-oxoglutarate dehydrogenase complex; [Brevibacterium] flavum [Shiio 1980]
- Mn2+; Bison bison [Strumilo 2005]
- Mn2+ (activates the 2-oxoglutarate dehydrogenase complex activity); Bos taurus [Strumilo 2002]

References:
[Yeaman 1986] Yeaman, S.J. The mammalian 2-oxoacid dehydrogenases: a complex family (1986), Trends Biochem. Sci., 11, 293-296.
[Reed 1970] Reed, L.J.; Cox, D.J. Multienzyme complexes (1970), The Enzymes, 3rd Ed. (Boyer, P. D. , ed. ), 1, 213-240.
[Rutter 1989] Rutter, G.A.; Denton, R.M. The binding of Ca2+ ions to pig heart NAD+-isocitrate dehydrogenase and the 2-oxoglutarate dehydrogenase complex (1989), Biochem. J., 263, 453-462.
[Heckert 1989] Heckert, L.L.; Butler, M.H.; Reimers, J.M.; Albe, K.R.; Wright, B.E. Purification and characterization of the 2-oxoglutarate dehydrogenase complex from Dictyostelium discoideum (1989), J. Gen. Microbiol., 135, 155-161.
[Bessam 1989] Bessam, H.; Mareck, A.M.; Foucher, B. Neurospora crassa alpha-ketoglutarate dehydrogenase complex: description, resolution of components and catalytic properties (1989), Biochim. Biophys. Acta, 990, 66-72.
[Reed 1969] Reed, L.J.; Mukherjee, B.B. alpha-Ketoglutarate dehydrogenase complex from Escherichia coli (1969), Methods Enzymol., 13, 55-61.
[Sanadi 1969] Sanadi, D.R. alpha-Ketoglutarate dehydrogenase from pig heart (1969), Methods Enzymol., 13, 52-55.
[Murphy 1988] Murphy, A.N.; Kelleher, J.K.; Fiskum, G. Calcium sensitive isocitrate and 2-oxoglutarate dehydrogenase activities in rat liver and AS-30D hepatoma mitochondria (1988), Biochem. Biophys. Res. Commun., 157, 1218-1255.
[Iwata 1988] Iwata, H.; Tonomura, H.; Matsuda, T. Transketolase and 2-oxoglutarate dehydrogenase activities in the brain and liver of the developing rat (1988), Experientia, 44, 780-781.
[Cho 1988] Cho, H.Y.; Widholm, J.M.; Slife, F.W. Haloxyfop inhibition of the pyruvate and the alpha-ketoglutarate dehydrogenase complexes of corn (Zea mays L.) and soybean (Glycine max [L.] Merr.) (1988), Plant Physiol., 87, 334-340.
[Majamaa 1985] Majamaa, K.; Turpeenniemi-Hujanen, T.M.; Latipää, P.; Gunzler, V.; Hanauske-Abel, H.M.; Hassinen, I.E.; Kivirikko, K.I. Differences between collagen hydroxylases and 2-oxoglutarate dehydrogenase in their inhibition by structural analogues of 2-oxoglutarate (1985), Biochem. J., 229, 127-133.
[Meixner-Monori 1985] Meixner-Monori, B.; Kubicek, C.P.; Habison, A.; Kubicek-Pranz, E.M.; Roehr, M. Presence and regulation of the alpha-ketoglutarate dehydrogenase multienzyme complex in the filamentous fungus Aspergillus niger (1985), J. Bacteriol., 161, 265-271.
[Lawlis 1981] Lawlis, V.B.; Roche, T.E. Inhibition of bovine kidney alpha-ketoglutarate dehydrogenase complex by reduced nicotinamide adenine dinucleotide in the presence or absence of calcium ion and effect of adenosine 5'-diphosphate on reduced nicotinamide adenine dinucleotide inhibition (1981), Biochemistry, 20, 2319-2324.
[Shiio 1980] Shiio, I.; Ujigawa-Takeda, U. Presence and regulation of alphe-ketoglutarate dehydrogenase complex in a glutamate-producing bacterium Brevibacterium flavum (1980), Agric. Biol. Chem., 44, 1897-1904.
[De Kok 1980] De Kok, A.; Kornfeld, S.; Benziman, M.; Milner, Y. Subunit composition and partial reactions of the 2-oxoglutarate dehydrogenase complex of Acetobacter xylinum (1980), Eur. J. Biochem., 106, 49-58.
[Gupta 1980] Gupta, S.C.; Dekker, E.E. Evidence for the identity and some comparative properties of alpha-ketoglutarate and 2-keto-4-hydroxyglutarate dehydrogenase activity (1980), J. Biol. Chem., 255, 1107-1112.
[Gupta 1979] Gupta, S.C.; Dekker, E.E. Oxidation of 2-keto-4-hydroxyglutarate by pig heart and Escherichia coli alpha-ketoglutarate dehydrogenase complex (1979), Arch. Biochem. Biophys., 192, 324-326.
[Waskiewicz 1984] Waskiewicz, D.E.; Hammes, G.G. Elementary steps in the reaction mechanism of the alpha-ketoglutarate dehydrogenase multienzyme complex from Escherichia coli: kinetics of succinylation and desuccinylation (1984), Biochemistry, 23, 3136-3143.
[McMinn 1977] McMinn, C.L.; Ottaway, J.H. Studies on the mechanism and kinetics of the 2-oxoglutarate dehydrogenase system from pig heart (1977), Biochem. J., 161, 569-581.
[Kornfeld 1977] Kornfeld, S.; Benziman, M.; Milner, Y. alpha-Ketoglutarate dehydrogenase complex of Acetobacter xylinum. Purification and regulatory properties (1977), J. Biol. Chem., 252, 2940-2947.
[Parker 1973] Parker, M.G.; Weitzman, P.D.J. The purification and regulatory properties of alpha-oxoglutarate dehydrogenase from Acinetobacter lwoffi (1973), Biochem. J., 135, 215-223.
[Hirashima 1967] Hirashima, M.; Hayakawa, T.; Koike, M. Mammalian alpha-keto acid dehydrogenase complexes. II. An improved procedure for the preparation of 2-oxoglutarate dehydrogenase complex from pig heart muscle (1967), J. Biol. Chem., 242, 902-907.
[Kanzaki 1969] Kanzaki, T.; Hayakawa, T.; Hamada, M.; Fukuyoshi, Y.; Koike, M. Mammalian alpha-keto acid dehydrogenase complexes. IV. Substrate specificities and kinetic properties of the pig heart pyruvate and 2-oxoglutarate dehydrogenase complexes (1969), J. Biol. Chem., 244, 1183-1187.
[Tanaka 1972] Tanaka, N.; Koike, K.; Hamada, M.; Otsuka, K.; Suematsu, T.; Koike, M. Mammalian alpha-keto acid dehydrogenase complexes. VII. Resolution and reconstitution of the pig heart 2-oxoglutarate dehydrogenase complex (1972), J. Biol. Chem., 247, 4043-4049.
[Pettit 1973] Pettit, F.H.; Hamilton, L.; Munk, P.; Namihira, G.; Eley, M.H.; Willms, C.R.; Reed, L.J. alpha-Keto acid dehydrogenase complexes. XIX. Subunit structure of the Escherichia coli alpha-ketoglutarate dehydrogenase complex (1973), J. Biol. Chem., 248, 5282-5290.
[Hirabayashi 1972] Hirabayashi, T.; Harada, T. Inhibition of the alpha-ketoglutarate dehydrogenase complex from baker's yeast by acetaldehyde and glyoxylate (1972), Agric. Biol. Chem., 36, 1249-1251.
[Weitzman 1972] Weitzman, P.D.J. Regulation of alpha-ketoglutarate dehydrogenase activity in Acinetobacter (1972), FEBS Lett., 22, 323-326.
[Hirabayashi 1971] Hirabayashi, T.; Harada, T. Isolation and properties of alpha-ketoglutarate dehydrogenase complex from bakers yeast (Saccharomyces cerevisiae) (1971), Biochem. Biophys. Res. Commun., 45, 1369-1375.
[Brown 2000] Brown, A.M.; Kristal, B.S.; Effron, M.S.; Shestopalov, A.I.; Ullucci, P.A.; Sheu, K.F.; Blass, J.P.; Cooper, A.J. Zn2+ inhibits alpha-ketoglutarate-stimulated mitochondrial respiration and the isolated alpha-ketoglutarate dehydrogenase complex (2000), J. Biol. Chem., 275, 13441-13447.
[Shen 2000] Shen, X.M.; Li, H.; Dryhurst, G. Oxidative metabolites of 5-S-cysteinyldopamine inhibit the alpha-ketoglutarate dehydrogenase complex: possible relevance to the pathogenesis of Parkinson's disease (2000), J. Neural Transm., 107, 959-978.
[Xin 2000] Xin, W.; Shen, X.M.; Li, H.; Dryhurst, G. Oxidative metabolites of 5-S-cysteinylnorepinephrine are irreversible inhibitors of mitochondrial complex I and the alpha-ketoglutarate dehydrogenase and pyruvate dehydrogenase complexes: possible implications for neurodegenerative brain disorders (2000), Chem. Res. Toxicol., 13, 749-760.
[McNaught 1995] McNaught, K.S.; Altomare, C.; Cellamare, S.; Carotti, A.; Thull, U.; Carrupt, P.A.; Testa, B.; Jenner, P.; Marsden, C.D. Inhibition of alpha-ketoglutarate dehydrogenase by isoquinoline derivatives structurally related to 1-methyl-4-phenyl-1,2,3,6-tetrahydropyridine (MPTP) (1995), NeuroReport, 6, 1105-1108.
[Faff-Michalak 1993] Faff-Michalak, L.; Albrecht, J. The two catalytic components of the 2-oxoglutarate dehydrogenase complex in rat cerebral synaptic and nonsynaptic mitochondria: Comparison of the response to in vitro treatment with ammonia, hyperammonemia, and hepatic encephalopathy (1993), Neurochem. Res., 18, 119-123.
[Gibson 2000] Gibson, G.E.; Park, L.C.H.; Sheu, K.F.R.; Blass, J.P.; Calingasan, N.Y. The alpha-ketoglutarate dehydrogenase complex in neurodegeneration (2000), Neurochem. Int., 36, 97-112.
[Aevarsson 2000] Aevarsson, A.; Chuang, J.L.; Wynn, R.M.; Turley, S.; Chuang, D.T.; Hol, W.G.J. Crystal structure of human branched-chain alpha-ketoacid dehydrogenase and the molecular basis of multienzyme complex deficiency in maple syrup urine disease (2000), Structure, 8, 277-291.
[Sheu 1999] Sheu, K.F.R.; Blass, J.P. The alpha-ketoglutarate dehydrogenase complex (1999), Ann. N. Y. Acad. Sci., 893, 61-78.
[Biryukov 1996] Biryukov, A.I.; Bunik, V.I.; Zhukov, Y.N.; Khurs, E.N.; Khomutov, R.M. Succinyl phosphonate inhibits alpha-ketoglutarate oxidative decarboxylation, catalyzed by alpha-ketoglutarate dehydrogenase complexes from E. coli and pigeon breast muscle (1996), FEBS Lett., 382, 167-170.
[Bunik 2000] Bunik, V.; Westphal, A.H.; de Kok, A. Kinetic properties of the 2-oxoglutarate dehydrogenase complex from Azotobacter vinelandii evidence for the formation of a precatalytic complex with 2-oxoglutarate (2000), Eur. J. Biochem., 267, 3583-3591.
[Perham 2002] Perham, R.N.; Jones, D.D.; Chauhan, H.J.; Howard, M.J. Substrate channeling in 2-oxo acid dehydrogenase multienzyme complexes (2002), Biochem. Soc. Trans., 30, 47-51.
[Huang 2003] Huang, H.M.; Zhang, H.; Xu, H.; Gibson, G.E. Inhibition of the alpha-ketoglutarate dehydrogenase complex alters mitochondrial function and cellular calcium regulation (2003), Biochim. Biophys. Acta, 1637, 119-126.
[Jiang 2002] Jiang, X.R.; Dryhurst, G. Inhibition of the alpha-ketoglutarate dehydrogenase and pyruvate dehydrogenase complexes by a putative aberrant metabolite of serotonin, tryptamine-4,5-dione (2002), Chem. Res. Toxicol., 15, 1242-1247.
[Kumar 2003] Kumar, M.J.; Nicholls, D.G.; Andersen, J.K. Oxidative alpha-ketoglutarate dehydrogenase inhibition via subtle elevations in monoamine oxidase B levels results in loss of spare respiratory capacity: implications for Parkinson's disease (2003), J. Biol. Chem., 278, 46432-46439.
[Habelhah 2004] Habelhah, H.; Laine, A.; Erdjument-Bromage, H.; Tempst, P.; Gershwin, M.E.; Bowtell, D.D.; Ronai, Z. Regulation of 2-oxoglutarate (alpha-ketoglutarate) dehydrogenase stability by the RING finger ubiquitin ligase Siah (2004), J. Biol. Chem., 279, 53782-53788.
[Strumilo 2002] Strumilo, S.; Czygier, M.; Kondracikowska, J.; Dobrzyn, P.; Czerniecki, J. Kinetic and spectral investigation of allosteric interaction of coenzymes with 2-oxo acid dehydrogenase complexes (2002), J. Mol. Struct., 614, 221-226.
[Jeitner 2005] Jeitner, T.M.; Xu, H.; Gibson, G.E. Inhibition of the alpha-ketoglutarate dehydrogenase complex by the myeloperoxidase products, hypochlorous acid and mono-N-chloramine (2005), J. Neurochem., 92, 302-310.
[Bunik 2005] Bunik, V.I.; Denton, T.T.; Xu, H.; Thompson, C.M.; Cooper, A.J.; Gibson, G.E. Phosphonate analogues of alpha-ketoglutarate inhibit the activity of the alpha-ketoglutarate dehydrogenase complex isolated from brain and in cultured cells (2005), Biochemistry, 44, 10552-10561.
[Strumilo 2005] Strumilo, S. Short-term regulation of the alpha-ketoglutarate dehydrogenase complex by energy-linked and some other effectors (2005), Biochemistry, 70, 726-729.
[Bunik 2006] Bunik, V.I.; Raddatz, G.; Wanders, R.J.; Reiser, G. Brain pyruvate and 2-oxoglutarate dehydrogenase complexes are mitochondrial targets of the CoA ester of the Refsum disease marker phytanic acid (2006), FEBS Lett., 580, 3551-3557.
[Santos 2006] Santos, S.S.; Gibson, G.E.; Cooper, A.J.; Denton, T.T.; Thompson, C.M.; Bunik, V.I.; Alves, P.M.; Sonnewald, U. Inhibitors of the alpha-ketoglutarate dehydrogenase complex alter [1-13C]glucose and [U-13C]glutamate metabolism in cerebellar granule neurons (2006), J. Neurosci. Res., 83, 450-458.
[Gibson 2005] Gibson, G.E.; Blass, J.P.; Beal, M.F.; Bunik, V. The alpha-ketoglutarate-dehydrogenase complex: a mediator between mitochondria and oxidative stress in neurodegeneration (2005), Mol. Neurobiol., 31, 43-63.
[Tretter 2005] Tretter, L.; Adam-Vizi, V. alpha-Ketoglutarate dehydrogenase: a target and generator of oxidative stress (2005), Philos. Trans. R. Soc. Lond. B Biol. Sci., 360, 2335-2345.
[Applegate 2008] Applegate, M.A.; Humphries, K.M.; Szweda, L.I. Reversible inhibition of alpha-ketoglutarate dehydrogenase by hydrogen peroxide: glutathionylation and protection of lipoic acid (2008), Biochemistry, 47, 473-478.
[Shi 2008] Shi, Q.; Xu, H.; Kleinman, W.A.; Gibson, G.E. Novel functions of the alpha-ketoglutarate dehydrogenase complex may mediate diverse oxidant-induced changes in mitochondrial enzymes associated with Alzheimers disease (2008), Biochim. Biophys. Acta, 1782, 229-238.
[Hasegawa 2008] Hasegawa, T.; Hashimoto, K.; Kawasaki, H.; Nakamatsu, T. Changes in enzyme activities at the pyruvate node in glutamate-overproducing Corynebacterium glutamicum (2008), J. Biosci. Bioeng., 105, 12-19.
[Bunik 2008] Bunik, V.I.; Degtyarev, D. Structure-function relationships in the 2-oxo acid dehydrogenase family: substrate-specific signatures and functional predictions for the 2-oxoglutarate dehydrogenase-like proteins (2008), Proteins, 71, 874-890.
[Shi 2009] Shi, Q.; Risa, O.; Sonnewald, U.; Gibson, G.E. Mild reduction in the activity of the alpha-ketoglutarate dehydrogenase complex elevates GABA shunt and glycolysis (2009), J. Neurochem., 109 Suppl 1, 214-221.
[Pankotai 2009] Pankotai, E.; Lacza, Z.; Muranyi, M.; Szabo, C. Intra-mitochondrial poly(ADP-ribosyl)ation: potential role for alpha-ketoglutarate dehydrogenase (2009), Mitochondrion, 9, 159-164.
[Zuendorf 2009] Zuendorf, G.; Kahlert, S.; Bunik, V.I.; Reiser, G. alpha-Ketoglutarate dehydrogenase contributes to production of reactive oxygen species in glutamate-stimulated hippocampal neurons in situ (2009), Neuroscience, 158, 610-616.
[Araujo 2008] Araujo, W.L.; Nunes-Nesi, A.; Trenkamp, S.; Bunik, V.I.; Fernie, A.R. Inhibition of 2-oxoglutarate dehydrogenase in potato tuber suggests the enzyme is limiting for respiration and confirms its importance in nitrogen assimilation, (2008), Plant Physiol., 148, 1782-1796.
[Gibson 2015] Gibson, G.E.; Xu, H.; Chen, H.L.; Chen, W.; Denton, T.T.; Zhang, S. alpha-Ketoglutarate dehydrogenase complex-dependent succinylation of proteins in neurons and neuronal cell lines (2015), J. Neurochem., 134, 86-96.
[Armstrong 2014] Armstrong, C.T.; Anderson, J.L.; Denton, R.M. Studies on the regulation of the human E1 subunit of the 2-oxoglutarate dehydrogenase complex, including the identification of a novel calcium-binding site (2014), Biochem. J., 459, 369-381 .
[Shim 2011] Shim, d.a. .J.; Nemeria, N.S.; Balakrishnan, A.; Patel, H.; Song, J.; Wang, J.; Jordan, F.; Farinas, E.T. Assignment of function to histidines 260 and 298 by engineering the E1 component of the Escherichia coli 2-oxoglutarate dehydrogenase complex; substitutions that lead to acceptance of substrates lacking the 5-carboxyl group (2011), Biochemistry, 50, 7705-7709 .
[Nemeria 2018a] Nemeria, N.S.; Gerfen, G.; Yang, L.; Zhang, X.; Jordan, F. Evidence for functional and regulatory cross-talk between the tricarboxylic acid cycle 2-oxoglutarate dehydrogenase complex and 2-oxoadipate dehydrogenase on the L-lysine, L-hydroxylysine and L-tryptophan degradation pathways from studies in vitro (2018), Biochim. Biophys. Acta Bioenerg., 1859, 932-939 .
[Mareck 1986] Mareck, A.; Bessam, H.; Delattre, P.; Foucher, B. Purification of the 2-oxoglutarate dehydrogenase and pyruvate dehydrogenase complexes of Neurospora crassa mitochondria (1986), Biochimie, 68, 1175-1180 .
[Pawelczyk 1992] Pawelczyk, T.; Angielski, S. Effect of ionic strength on the regulatory properties of 2-oxoglutarate dehydrogenase complex (1992), Biochimie, 74, 171-176 .
[Nemeria 2017] Nemeria, N.S.; Gerfen, G.; Guevara, E.; Nareddy, P.R.; Szostak, M.; Jordan, F. The human Krebs cycle 2-oxoglutarate dehydrogenase complex creates an additional source of superoxide/hydrogen peroxide from 2-oxoadipate as alternative substrate (2017), Free Radic. Biol. Med., 108, 644-654 .
[Strumilo 2015] Strumilo, S.; Bielska, M.; Kazaniecki, L.; Tylicki, A. Kinetic properties of pyruvate dehydrogenase and 2-oxoglutarate dehydrogenase complexes from a new source - the heart of wild boar Sus scrofa (2015), J. Evol. Biochem. Physiol., 51, 438-440 .
[Tsepkova 2017] Tsepkova, P.M.; Artiukhov, A.V.; Boyko, A.I.; Aleshin, V.A.; Mkrtchyan, G.V.; Zvyagintseva, M.A.; Ryabov, S.I.; Ksenofontov, A.L.; Baratova, L.A.; Graf, A.V.; Bunik, V.I. Thiamine induces long-term changes in amino acid profiles and activities of 2-oxoglutarate and 2-oxoadipate dehydrogenases in rat brain (2017), Biochemistry, 82, 723-736 .
[Green 2020] Green, S.R.; Storey, K.B. Regulation of the alpha-ketoglutarate dehydrogenasecomplex during hibernation in a small mammal, the Richardsons ground squirrel (Urocitellus richardsonii) (2020), Biochim. Biophys. Acta Proteins Proteom., 1868, 140448 .
[Lu 2019] Lu, X.; Yang, P.; Zhao, X.; Jiang, M.; Hu, S.; Ouyang, Y.; Zeng, L.; Wu, J. OGDH mediates the inhibition of SIRT5 on cell proliferation and migration of gastric cancer (2019), Exp. Cell Res., 382, 111483 .
[Nemeria 2018b] Nemeria, N.S.; Gerfen, G.; Nareddy, P.R.; Yang, L.; Zhang, X.; Szostak, M.; Jordan, F. The mitochondrial 2-oxoadipate and 2-oxoglutarate dehydrogenase complexes share their E2 and E3 components for their function and both generate reactive oxygen species (2018), Free Radic. Biol. Med., 115, 136-145 .